Gon4l (MGI:MGI:1917579)
Organism: Mus musculus
Type: Gene Ontology causal activity model

Annotated activities:
- Gon4l acts causally upstream of or within B cell differentiation [mutant phenotype: PMID 20530203]